Pathway figure: Various mechanisms underlying targeting of de novo DNMTs by histone methylation
Paper: The interplay between DNA and histone methylation: molecular mechanisms and disease implications. Yinglu Li, et al. EMBO Rep. 2021 May 5;22(5):e51803. PMC8097341, F2
Automatic matches of the figure's words to Homo sapiens gene names (unchecked): DNMT3A, DNMT3B, NSD2, NSD1, DNMT3L, SETD2

Caption: (A) At promoters of actively transcribing genes, high levels of H3K4me3 oppose ADD domain and the binding of DNMT3L‐DNMT3A/B to prevent de novo CpG methylation. (B) At gene bodies of actively transcribing genes, high levels of H3K36me3 interact with PWWP domain of DNMT3B and facilitate its genic localization. (C) A parallel pathway operates at the intergenic region, where H3K36me2 interacts with PWWP domain of DNMT3A and facilitates its intergenic localization. (D) At repetitive elements and retrotransposons, interactions between H3K9 methyltransferases and DNMT3A/B enable co‐localization of H3K9me3 and CpG methylation for transcriptional silencing.
